Early embryonic development enabled by npc2.1 Drer and npc1 Deer
GO-CAM causal activity model. Organism: Danio rerio.

Activities:
1. activity of npc2.1 [mutant phenotype: PMID 33722902]
   is causally upstream of or within otic vesicle development [mutant phenotype: PMID 33722902]
2. activity of npc2.1 [mutant phenotype: PMID 33722902]
   is causally upstream of or within otolith formation [mutant phenotype: PMID 33722902]
3. activity of npc2.1 [mutant phenotype: PMID 33722902]
   is causally upstream of or within central nervous system development [mutant phenotype: PMID 33722902]
4. activity of npc2.1 [mutant phenotype: PMID 33722902]
   is causally upstream of or within blood circulation [mutant phenotype: PMID 33722902]
5. activity of npc2.1 [mutant phenotype: PMID 33722902]
   is causally upstream of or within notochord morphogenesis [mutant phenotype: PMID 33722902]
6. activity of npc1 [mutant phenotype: PMID 33722902]
   is causally upstream of or within otic vesicle development [mutant phenotype: PMID 33722902]
7. activity of npc1 [mutant phenotype: PMID 33722902]
   is causally upstream of or within otolith formation [mutant phenotype: PMID 33722902]
8. activity of npc1 [mutant phenotype: PMID 33722902]
   is causally upstream of or within blood circulation [mutant phenotype: PMID 33722902]
9. activity of npc1 [mutant phenotype: PMID 33722902]
   is causally upstream of or within central nervous system development [mutant phenotype: PMID 33722902]
10. activity of npc1 [mutant phenotype: PMID 33722902]
   is causally upstream of or within notochord morphogenesis [mutant phenotype: PMID 33722902]
Other statements:
- blood circulation
- central nervous system development
- molecular_function
- notochord morphogenesis
- npc2.1
- otic vesicle development
- otolith formation

Gene products: npc1, npc2.1